Signaling by Vasoactive Intestinal Peptide/VIP mediated by VIPR2 receptor (Human)
Organism: Homo sapiens
Type: Gene Ontology causal activity model
Gene products: ADCY6, GNAS, VIP, VIPR2

Steps, upstream to downstream:
1. neuropeptide hormone activity, enabled by VIP [direct assay: PMID 3456568]
   has part: type 2 vasoactive intestinal polypeptide receptor binding [PMID 8933357]
   input: VIPR2 [PMID 8933357]
   occurs in: extracellular region [PMID 8933357]
   part of: adenylate cyclase-activating G protein-coupled receptor signaling pathway [PMID 8933357]
   directly positively regulates (+) step 2 (VIPR2 vasoactive intestinal polypeptide receptor activity) [direct assay: PMID 32296767]

2. vasoactive intestinal polypeptide receptor activity, enabled by VIPR2 [direct assay: PMID 8933357]
   input: GNAS [PMID 8933357]
   occurs in: plasma membrane [PMID 35477937]
   part of: adenylate cyclase-activating G protein-coupled receptor signaling pathway [PMID 8933357]
   directly positively regulates (+) step 3 (GNAS G protein activity) [direct assay: PMID 37963465]

3. G protein activity, enabled by GNAS [direct assay: PMID 17110384]
   occurs in: cytoplasmic side of plasma membrane [PMID 12135370]
   part of: adenylate cyclase-activating G protein-coupled receptor signaling pathway [PMID 17110384]
   directly positively regulates (+) step 4 (ADCY6 adenylate cyclase activity) [direct assay: PMID 17110384]

4. adenylate cyclase activity, enabled by ADCY6 [direct assay: PMID 17916776, PMID 23842570]
   output: 3',5'-cyclic AMP [PMID 17916776, PMID 23842570]
   part of: adenylate cyclase-activating G protein-coupled receptor signaling pathway [PMID 17110384]